MNXR187975: caspase-11

Reaction: Pep-Ile-or-Leu-or-Val-Phe-Gly-His-Asp (MNXM1101064) + H2O (WATER) = Pep-Ile-or-Leu-or-Val-Phe-Gly-His (MNXM1101082) + Peptide-with-N-terminal-Aspartate (MNXM744214)
Mass and charge balanced.
Compounds:
- Pep-Ile-or-Leu-or-Val-Phe-Gly-His-Asp (MNXM1101064; seedM:cpd36681), C27H30N9O9*5, charge 0, SMILES [*][NH2+][C@@H]([*])C(=O)N[C@@H]([*])C(=O)N[C@@H](CC1=CC=CC=C1)C(=O)NCC(=O)N[C@@H](CC1=CNC=N1)C(=O)N[C@@H](CC(=O)[O-])C(=O)N[C@@H]([*])C([*])=O
- H2O (WATER; mnx:WATER), H2O, charge 0, SMILES [H]O[H]
- Pep-Ile-or-Leu-or-Val-Phe-Gly-His (MNXM1101082; seedM:cpd36783), C21H24N7O6*3, charge 0, SMILES [*][NH2+][C@@H]([*])C(=O)N[C@@H]([*])C(=O)N[C@@H](CC1=CC=CC=C1)C(=O)NCC(=O)N[C@@H](CC1=CNC=N1)C(=O)[O-]
- Peptide-with-N-terminal-Aspartate (MNXM744214; seedM:cpd36327), C6H8N2O4*2, charge 0, SMILES [*]C(=O)[C@H]([*])NC(=O)[C@@H]([NH3+])CC(=O)[O-]
EC numbers: 3.4.22.64 (caspase-11)

The same reaction in each source database:
- ModelSEED rxn48394: H2O + Pep-Ile-or-Leu-or-Val-Phe-Gly-His-Asp = Peptide-with-N-terminal-Aspartate + Pep-Ile-or-Leu-or-Val-Phe-Gly-His
